The reaction pathway from anthranilic acid derivatives to 2,2′-arylene-bis(4H-3,1-benzoxazin-4-one) derivatives
Microwave Assisted Synthesis of 2,2′-Arylene-substituted Bis(4H-3,1-Benzoxazin-4-one) Derivatives Using the Complex Cyanuric Chloride/N,N-Dimethylformamide. Mehdi Shariat, et al. Molecules. 2012 Oct;17(10):11607-11615. PMC6268623, SF2
